MNXR199475: reaction in the MetaNetX namespace

Reaction: GDP + Man10GlcNAc2-[protein]  (isomer 10A1,2,3,4B1,3,4) + H(+) = GDP-alpha-D-mannose + Man9GlcNAc2-[protein]  (isomer 9A1,2,3,4B1,3)
Mass and charge balanced.
Compounds:
- GDP (MNXM1103285; chebi:58189), C10H12N5O11P2, charge -3, SMILES NC1=NC2=C(N=CN2[C@@H]2O[C@H](COP(=O)([O-])OP(=O)([O-])[O-])[C@@H](O)[C@H]2O)C(=O)N1
- Man10GlcNAc2-[protein]  (isomer 10A1,2,3,4B1,3,4) (MNXM1562976; metacycM:Man-12-Man-16-Man8GlcNAc2-proteins), C80H132N4O62*2, charge 0, SMILES [*]N[C@@H](CC(=O)NC1O[C@H](CO)[C@@H](O[C@@H]2O[C@H](CO)[C@@H](O[C@@H]3O[C@H](CO[C@H]4O[C@H](CO[C@H]5O[C@H](CO)[C@@H](O)[C@H](O)[C@@H]5O[C@H]5O[C@H](CO)[C@@H](O)[C@H](O)[C@@H]5O)[C@@H](O)[C@H](O[C@H]5O[C@H](CO)[C@@H](O)[C@H](O[C@H]6O[C@H](CO)[C@@H](O)[C@H](O)[C@@H]6O)[C@@H]5O)[C@@H]4O)[C@@H](O)[C@H](O[C@H]4O[C@H](CO[C@H]5O[C@H](CO)[C@@H](O)[C@H](O)[C@@H]5O)[C@@H](O)[C@H](O)[C@@H]4O[C@H]4O[C@H](CO)[C@@H](O)[C@H](O)[C@@H]4O[C@H]4O[C@H](CO)[C@@H](O)[C@H](O)[C@@H]4O)[C@@H]3O)[C@H](O)[C@H]2NC(C)=O)[C@H](O)[C@H]1NC(C)=O)C([*])=O
- H(+) (MNXM1; mnx:PROTON), H, charge 1, SMILES [H+]
- GDP-alpha-D-mannose (MNXM1104188; chebi:57527), C16H23N5O16P2, charge -2, SMILES NC1=NC2=C(N=CN2[C@@H]2O[C@H](COP(=O)([O-])OP(=O)([O-])O[C@H]3O[C@H](CO)[C@@H](O)[C@H](O)[C@@H]3O)[C@@H](O)[C@H]2O)C(=O)N1
- Man9GlcNAc2-[protein]  (isomer 9A1,2,3,4B1,3) (MNXM743927; metacycM:Man-16-Man8GlcNAc2-proteins), C74H122N4O57*2, charge 0, SMILES [*]N[C@@H](CC(=O)NC1O[C@H](CO)[C@@H](O[C@@H]2O[C@H](CO)[C@@H](O[C@@H]3O[C@H](CO[C@H]4O[C@H](CO[C@H]5O[C@H](CO)[C@@H](O)[C@H](O)[C@@H]5O[C@H]5O[C@H](CO)[C@@H](O)[C@H](O)[C@@H]5O)[C@@H](O)[C@H](O[C@H]5O[C@H](CO)[C@@H](O)[C@H](O)[C@@H]5O)[C@@H]4O)[C@@H](O)[C@H](O[C@H]4O[C@H](CO[C@H]5O[C@H](CO)[C@@H](O)[C@H](O)[C@@H]5O)[C@@H](O)[C@H](O)[C@@H]4O[C@H]4O[C@H](CO)[C@@H](O)[C@H](O)[C@@H]4O[C@H]4O[C@H](CO)[C@@H](O)[C@H](O)[C@@H]4O)[C@@H]3O)[C@H](O)[C@H]2NC(C)=O)[C@H](O)[C@H]1NC(C)=O)C([*])=O
EC numbers: 2.4.1

The same reaction in each source database:
- MetaCyc RXN-22685: GDP-alpha-D-mannose + Man9GlcNAc2-[protein]  (isomer 9A1,2,3,4B1,3) => Man10GlcNAc2-[protein]  (isomer 10A1,2,3,4B1,3,4) + GDP + H+
